Organism: Escherichia coli
Category: Metabolite Pathway / Metabolic

## Reactions and transport
1. a [lipoyl-carrier protein]-L-lysine + an acetyl-[acp] => a holo-[acyl-carrier protein] + Hydrogen Ion + a [lipoyl-carrier protein] N6-octanoyl-L-lysine; catalyst: Octanoyltransferase (lipB); EC 2.3.1.181
2. 2 Reduced ferredoxin + a [lipoyl-carrier protein] N6-octanoyl-L-lysine + 2 a sulfurated [sulfur carrier] + 2 S-Adenosylmethionine => 2 an unsulfurated [sulfur carrier] + 2 Oxidized ferredoxin + Protein N6-(lipoyl)lysine + 2 5'-Deoxyadenosine + 2 L-Methionine; catalyst: Lipoyl synthase (lipA)

## Linked pathways
Palmitate Biosynthesis via an acetyl-[acp]; S-Adenosyl-L-Methionine Biosynthesis (SMP0000857) via L-Methionine

## Proteins
Oxidized ferredoxin; Reduced ferredoxin; an acetyl-[acp]; Protein N6-(lipoyl)lysine; Lipoyl synthase (lipA, P60716); Octanoyltransferase (lipB, P60720)

## Metabolites
5'-Deoxyadenosine; Hydrogen Ion; L-Methionine; S-Adenosylmethionine; a [lipoyl-carrier protein] N6-octanoyl-L-lysine; a [lipoyl-carrier protein]-L-lysine; a holo-[acyl-carrier protein]; a sulfurated [sulfur carrier]; an unsulfurated [sulfur carrier]

## Summary
Lipoate is an essential cofactor for key enzymes of oxidative metabolism. Mechanism of lipoate biosynthesis is similar to biotin biosynthesis. Octanoyltransferase facilitates the tranfer of octanoate moiety from octanoate-ACP to particular lysyl residues in lipoate-dependent enzymes. This process regenerates the acyl-carrier in the process, and create an octanylated domains in lipoate-dependent enzymes. Lipoyl synthase combines with S-adenosyl-L-methionine to generate an active lipoylated domain by converting the octanoyl side chain to an active lipoyl. Lipoyl synthase also split S-Adenosyl methionine (AdoMet) into 5'-deoxyadenosyl radical (later becomes 5'-deoxyadenosine by abstracting a hydrogen from a C-H bond) and L-methionine. L-methionine will undergo S-Adenosyl-L-Methionine Biosynthesis.

## References
PMID 814874, PMID 8444795, PMID 8905232, PMID 9278503, PMID 15157071, PMID 1577793

Pathway: Lipoate Biosynthesis and Incorporation I (SMP0002119, PW002107)